Organism: Pseudarthrobacter chlorophenolicus (strain ATCC 700700 / DSM 12829 / CIP 107037 / JCM 12360 / KCTC 9906 / NCIMB 13794 / A6) (Arthrobacter chlorophenolicus)

Sub-pathway: sn-glycerol 3-phosphate from glycerol
Step 1 of 1: Glycerol kinase, gene glpK (Achl_1985), UniProt B8H8T1, EC 2.7.1.30
  glycerol + ATP = sn-glycerol 3-phosphate + ADP + H(+) [RHEA:21644]
  Regulation: Inhibited by fructose 1,6-bisphosphate (FBP).
  Evidence for the pathway: by sequence model

Pathway: glycerol degradation via glycerol kinase pathway (polyol metabolism) in Pseudarthrobacter chlorophenolicus (strain ATCC 700700 / DSM 12829 / CIP 107037 / JCM 12360 / KCTC 9906 / NCIMB 13794 / A6) (Arthrobacter chlorophenolicus).
